Relations of Homo sapiens TAB3 in INOH, through Pathway Commons
These relations were computed from reaction records, so a cited paper may support only one of the underlying steps. Where INOH names a whole class, such as kinases, every member is listed, tested or not.

TAB3 is in a complex with MAP3K7 [PMID 14743216, 17098202].